Relations of Homo sapiens PGAP4 in Comparative Toxicogenomics Database, through Pathway Commons
Pathway Commons computed the links between genes from records about chemicals. Many just mean that two genes share a chemical or a treatment in the cited papers.

PGAP4 has its expression controlled by ESR2 [PMID 20404318].
PGAP4 is affected by 17beta-estradiol [PMID 20404318]; N(alpha)-methyl-L-tryptophan [PMID 31054353]; aflatoxin B1 [PMID 27153756]; benzo[a]pyrene [PMID 27901495]; bisphenol A [PMID 25181051, 27685785, 30816183, 31601247]; doxorubicin [PMID 29803840]; fonofos [PMID 22847954]; fulvestrant [PMID 31601247]; lead(0) [PMID 28903495, 37386098]; parathion [PMID 22847954]; silicon dioxide [PMID 23806026]; temozolomide [PMID 31758290]; terbufos [PMID 22847954]; testosterone [PMID 33359661]; thimerosal [PMID 27188386]; valproic acid [PMID 23179753, 24935251, 25979313, 29154799].